# Salicylate-Sodium Action Pathway (SMP0000708, PW000685)

Organism: Homo sapiens
Category: Metabolite Pathway / Drug Action

## Summary
Salicylate-sodium (also named salsonin or clin) is a nonsteroidal anti-inflammatory drug (NSAID). It can be used for relieving pain and reducing fever. Salicylate-sodium can block prostaglandin synthesis by the action of inhibition of prostaglandin G/H synthase 1 and 2. Prostaglandin G/H synthase 1 and 2 catalyze the arachidonic acid to prostaglandin G2, and also catalyze prostaglandin G2 to prostaglandin H2 in the metabolism pathway. Decreased prostaglandin synthesis in many animal model's cell is caused by presence of salicylate-sodium.

## Proteins
Cytochrome P450 4A11 (CYP4A11, Q02928); Aldo-keto reductase family 1 member C3 (AKR1C3, P42330); Leukotriene C4 synthase (LTC4S, Q16873); Glutathione peroxidase 1 (GPX1, P07203); Cytochrome P450 2U1 (CYP2U1, Q7Z449); Cytochrome P450 2E1 (CYP2E1, P05181); Cytochrome P450 2B6 (CYP2B6, P20813); Cytochrome P450 4F8 (CYP4F8, P98187); Cytochrome P450 2J2 (CYP2J2, P51589); Cytochrome P450 2C8 (CYP2C8, P10632); Prostaglandin-H2 D-isomerase (PTGDS, P41222); Thromboxane-A synthase (TBXAS1, P24557); Prostaglandin E synthase (PTGES, O14684); Carbonyl reductase [NADPH] 1 (CBR1, P16152); Cytosolic phospholipase A2 beta (PLA2G4B, P0C869); Prostacyclin synthase (PTGIS, Q16647); Bifunctional epoxide hydrolase 2 (EPHX2, P34913); Gamma-glutamyltranspeptidase 1 (GGT1, P19440); Leukotriene-B(4) omega-hydroxylase 2 (CYP4F3, Q08477); Leukotriene-B(4) omega-hydroxylase 1 (CYP4F2, P78329); Leukotriene A-4 hydrolase (LTA4H, P09960); Prostamide/prostaglandin F synthase (PRXL2B, Q8TBF2); Arachidonate 15-lipoxygenase (ALOX15, P16050); Arachidonate 12-lipoxygenase, 12S-type (ALOX12, P18054); Arachidonate 15-lipoxygenase B (ALOX15B, O15296); Prostaglandin G/H synthase 1 (PTGS1, P23219); Prostaglandin G/H synthase 2 (PTGS2, P35354); Arachidonate 5-lipoxygenase (ALOX5, P09917); Arachidonate 12-lipoxygenase, 12R-type (ALOX12B, O75342)

## Metabolites
11,12,15-THETA; 11,12-DiHETrE; 11,12-Epoxyeicosatrienoic acid; 11,14,15-THETA; 11-Dehydro-thromboxane B2; 11-Epi-PGF2a; 11H-14,15-EETA; 12(R)-HETE; 12(R)-HPETE; 12(S)-HETE; 12(S)-HPETE; 12-KETE; 12-Keto-leukotriene B4; 14,15-DiHETrE; 14,15-Epoxy-5,8,11-eicosatrienoic acid; 15(S)-HETE; 15(S)-HPETE; 15-Deoxy-d-12,14-PGJ2; 15H-11,12-EETA; 16(R)-HETE; 19(S)-HETE; 2,3-Dinor-8iso prostaglandin F1α; 2,3-Dinor-8iso prostaglandin F2α; 20-Carboxy-leukotriene B4; 20-Hydroxy-leukotriene B4; 20-Hydroxyeicosatetraenoic acid; 5,6-DHET; 5,6-Epoxy-8,11,14-eicosatrienoic acid; 5,6-Epoxytetraene; 5-HETE; 5-HPETE; 5-KETE; 6-Keto-prostaglandin F1a; 6-Ketoprostaglandin E1; 8(S)-HPETE; 8,9-DiHETrE; 8,9-Epoxyeicosatrienoic acid; 8-HETE; 8-Isoprostane; Arachidonic acid; Glutathione; L-Glutamic acid; Leukotriene A4; Leukotriene B4; Leukotriene C4; Leukotriene D4; LysoPC(14:0/0:0); NADP; NADPH; Oxidized glutathione; Oxygen; PC(14:0/20:4(5Z,8Z,11Z,14Z)); Prostaglandin A2; Prostaglandin B2; Prostaglandin D2; Prostaglandin E2; Prostaglandin F2a; Prostaglandin G2; Prostaglandin H2; Prostaglandin I2; Prostaglandin J2; Prostaglandin-c2; Salicylate-sodium; Thromboxane A2; Thromboxane B2; Water; δ-12-Prostaglandin J2

## Reactions
1. PC(14:0/20:4(5Z,8Z,11Z,14Z)) + Water <=> LysoPC(14:0/0:0) + Arachidonic acid; catalysed by Cytosolic phospholipase A2 beta (PLA2G4B); EC 3.1.1.4; in Cytoplasm
2. Arachidonic acid + Oxygen + NADPH => Water + NADP + 20-Hydroxyeicosatetraenoic acid; catalysed by Leukotriene-B(4) omega-hydroxylase 2 (CYP4F3); in Endoplasmic Reticulum
3. Oxygen + Arachidonic acid => 12(S)-HPETE; catalysed by Arachidonate 12-lipoxygenase, 12S-type (ALOX12); in Cytoplasm
4. 12(S)-HPETE => 12(S)-HETE; spontaneous; in Endoplasmic Reticulum
5. 12(S)-HPETE => 12-KETE; spontaneous; in Endoplasmic Reticulum
6. Oxygen + Arachidonic acid => 15(S)-HPETE; catalysed by Arachidonate 15-lipoxygenase (ALOX15); in Cytoplasm
7. 15(S)-HPETE => 5,6-Epoxytetraene; spontaneous; in Endoplasmic Reticulum
8. 5,6-Epoxytetraene => Leukotriene A4; spontaneous; in Endoplasmic Reticulum
9. Water + Leukotriene A4 => Leukotriene B4; catalysed by Leukotriene A-4 hydrolase (LTA4H); EC 3.3.2.6; in Cytoplasm
10. Oxygen + NADPH + Leukotriene B4 => Water + 20-Hydroxy-leukotriene B4 + NADP; catalysed by Leukotriene-B(4) omega-hydroxylase 1 (CYP4F2); in Endoplasmic Reticulum Membrane
11. 20-Hydroxy-leukotriene B4 => 20-Carboxy-leukotriene B4; spontaneous; in Endoplasmic Reticulum
12. Leukotriene B4 => 12-Keto-leukotriene B4; spontaneous; in Endoplasmic Reticulum Membrane
13. Leukotriene A4 + Glutathione => Leukotriene C4; catalysed by Leukotriene C4 synthase (LTC4S); EC 4.4.1.20; in Endoplasmic Reticulum Membrane
14. Water + Leukotriene C4 => Leukotriene D4 + L-Glutamic acid; catalysed by Gamma-glutamyltranspeptidase 1 (GGT1); in Cytoplasm
15. 15(S)-HPETE + 2 Glutathione => Water + Oxidized glutathione + 15(S)-HETE; catalysed by Glutathione peroxidase 1 (GPX1); EC 1.11.1.9; in Cytoplasm
16. 15(S)-HPETE + Oxygen => Water + 15H-11,12-EETA; catalysed by Cytochrome P450 2C8 (CYP2C8); EC 1.14.14.1; in Endoplasmic Reticulum Membrane
17. Oxygen + 15H-11,12-EETA => Water + 11,12,15-THETA; catalysed by Cytochrome P450 2C8 (CYP2C8); EC 1.14.14.1; in Endoplasmic Reticulum Membrane
18. 15(S)-HPETE + Oxygen => Water + 11H-14,15-EETA; catalysed by Cytochrome P450 2C8 (CYP2C8); EC 1.14.14.1; in Endoplasmic Reticulum Membrane
19. Oxygen + 11H-14,15-EETA => Water + 11,14,15-THETA; catalysed by Cytochrome P450 2C8 (CYP2C8); EC 1.14.14.1; in Endoplasmic Reticulum Membrane
20. Oxygen + Arachidonic acid => 8(S)-HPETE; catalysed by Arachidonate 15-lipoxygenase B (ALOX15B); in Cytoplasm
21. 8(S)-HPETE => 8-HETE; spontaneous; in Endoplasmic Reticulum
22. Arachidonic acid + Oxygen => Water + 20-Hydroxyeicosatetraenoic acid; catalysed by Cytochrome P450 4F8 (CYP4F8) in Endoplasmic Reticulum, Cytochrome P450 2U1 (CYP2U1), Cytochrome P450 4A11 (CYP4A11); EC 1.14.15.3; in Endoplasmic Reticulum Membrane
23. Arachidonic acid => 8-Isoprostane; spontaneous; in Endoplasmic Reticulum
24. 8-Isoprostane => 2,3-Dinor-8iso prostaglandin F1α; spontaneous; in Endoplasmic Reticulum
25. 8-Isoprostane => 2,3-Dinor-8iso prostaglandin F2α; spontaneous; in Endoplasmic Reticulum
26. Oxygen + Arachidonic acid => Water + 5,6-Epoxy-8,11,14-eicosatrienoic acid; catalysed by Cytochrome P450 2B6 (CYP2B6); EC 1.14.13.-; in Endoplasmic Reticulum Membrane
27. Water + 5,6-Epoxy-8,11,14-eicosatrienoic acid => 5,6-DHET; catalysed by Epoxide hydratase 2 (EPHX2); in Cytoplasm
28. Oxygen + Arachidonic acid => Water + 8,9-Epoxyeicosatrienoic acid; catalysed by Cytochrome P450 2B6 (CYP2B6); EC 1.14.13.-; in Endoplasmic Reticulum Membrane
29. Water + 8,9-Epoxyeicosatrienoic acid => 8,9-DiHETrE; catalysed by Epoxide hydratase 2 (EPHX2); in Cytoplasm
30. Oxygen + Arachidonic acid => Water + 5-HPETE; catalysed by Arachidonate 5-lipoxygenase (ALOX5); EC 1.13.11.34; in Cytoplasm
31. 5-HPETE + 2 Glutathione => 5-HETE + Water + Oxidized glutathione; catalysed by Glutathione peroxidase 1 (GPX1); EC 1.11.1.9; in Cytoplasm
32. 5-HETE => 5-KETE; spontaneous; in Endoplasmic Reticulum
33. Oxygen + 5-HPETE => Water + Leukotriene A4; catalysed by Arachidonate 5-lipoxygenase (ALOX5); EC 1.13.11.34; in Cytoplasm
34. Oxygen + Arachidonic acid => 19(S)-HETE + Water; catalysed by Cytochrome P450 2U1 (CYP2U1), Cytochrome P450 2J2 (CYP2J2), Cytochrome P450 2E1 (CYP2E1); in Endoplasmic Reticulum Membrane
35. Oxygen + Arachidonic acid => 12(R)-HPETE; catalysed by Arachidonate 12-lipoxygenase, 12R-type (ALOX12B); EC 1.13.11.-; in Endoplasmic Reticulum Membrane
36. 12(R)-HPETE => 12(R)-HETE; spontaneous; in Endoplasmic Reticulum
37. Oxygen + Arachidonic acid => Water + 11,12-Epoxyeicosatrienoic acid; catalysed by Cytochrome P450 2B6 (CYP2B6); EC 1.14.13.-; in Endoplasmic Reticulum Membrane
38. 11,12-Epoxyeicosatrienoic acid + Water => 11,12-DiHETrE; catalysed by Epoxide hydratase 2 (EPHX2); in Cytoplasm
39. Oxygen + Arachidonic acid => Water + 16(R)-HETE; catalysed by Cytochrome P450 2C8 (CYP2C8); EC 1.14.14.1; in Endoplasmic Reticulum Membrane
40. Oxygen + Arachidonic acid => Water + 14,15-Epoxy-5,8,11-eicosatrienoic acid; catalysed by Cytochrome P450 2B6 (CYP2B6); EC 1.14.13.-; in Endoplasmic Reticulum Membrane
41. 14,15-Epoxy-5,8,11-eicosatrienoic acid + Water => 14,15-DiHETrE; catalysed by Epoxide hydratase 2 (EPHX2); in Cytoplasm
42. 2 Oxygen + Arachidonic acid => Prostaglandin G2; catalysed by Prostaglandin G/H synthase 2 (PTGS2), Prostaglandin G/H synthase 1 (PTGS1); EC 1.14.99.1; in Endoplasmic Reticulum Membrane
43. Prostaglandin G2 => Water + Prostaglandin H2; catalysed by Prostaglandin G/H synthase 2 (PTGS2), Prostaglandin G/H synthase 1 (PTGS1); EC 1.14.99.1; in Endoplasmic Reticulum Membrane
44. Prostaglandin H2 => Thromboxane A2; catalysed by Thromboxane-A synthase (TBXAS1); EC 5.3.99.5; in Endoplasmic Reticulum Membrane
45. Thromboxane A2 => Thromboxane B2; spontaneous; in Endoplasmic Reticulum
46. Thromboxane B2 => 11-Dehydro-thromboxane B2; spontaneous; in Endoplasmic Reticulum
47. Prostaglandin H2 => Prostaglandin I2; catalysed by Prostacyclin synthase (PTGIS); EC 5.3.99.4; in Endoplasmic Reticulum Membrane
48. Prostaglandin I2 => 6-Keto-prostaglandin F1a; spontaneous; in Endoplasmic Reticulum
49. 6-Keto-prostaglandin F1a => 6-Ketoprostaglandin E1; spontaneous; in Endoplasmic Reticulum
50. Prostaglandin H2 => Prostaglandin E2; catalysed by Prostaglandin E synthase (PTGES); EC 5.3.99.3; in Endoplasmic Reticulum Membrane
51. Prostaglandin E2 + NADPH => Prostaglandin F2a + NADP; catalysed by Carbonyl reductase [NADPH] 1 (CBR1); in Cytoplasm
52. Prostaglandin E2 => Prostaglandin A2; spontaneous; in Endoplasmic Reticulum
53. Prostaglandin A2 => Prostaglandin-c2; spontaneous; in Endoplasmic Reticulum
54. Prostaglandin-c2 => Prostaglandin B2; spontaneous; in Endoplasmic Reticulum
55. Prostaglandin H2 => Prostaglandin D2; catalysed by Prostaglandin-H2 D-isomerase (PTGDS); EC 5.3.99.2; in Cytoplasm
56. Prostaglandin D2 => Prostaglandin J2; spontaneous; in Endoplasmic Reticulum
57. Prostaglandin J2 => δ-12-Prostaglandin J2; spontaneous; in Endoplasmic Reticulum
58. δ-12-Prostaglandin J2 => 15-Deoxy-d-12,14-PGJ2; spontaneous; in Endoplasmic Reticulum
59. Prostaglandin D2 + NADPH => 11-Epi-PGF2a + NADP; catalysed by Aldo-keto reductase family 1 member C3 (AKR1C3); in Cytoplasm
60. Prostaglandin H2 => Prostaglandin F2a; catalysed by Prostamide/prostaglandin F synthase (PRXL2B); EC 1.11.1.20; in Cytoplasm

## Regulation
Inhibition (-): Prostaglandin G/H synthase 2 (PTGS2) [Endoplasmic Reticulum]; Salicylate-sodium inhibition of Prostaglandin G/H synthase 2; Salicylate-sodium [Cytosol]
Inhibition (-): Salicylate-sodium inhibition of Prostaglandin G/H synthase 1; Prostaglandin G/H synthase 1 (PTGS1) [Endoplasmic Reticulum]; Salicylate-sodium [Cytosol]

## Linked pathways
Salicylate-sodium inhibition of Prostaglandin G/H synthase 2; Salicylate-sodium inhibition of Prostaglandin G/H synthase 1

## References
PMID 5284360, PMID 6849732, PMID 2512924, PMID 1907252, PMID 1734857, PMID 8181472, PMID 8473346, PMID 1380156, PMID 10492403, PMID 10860554, PMID 10833273, PMID 3654641, PMID 2821541, PMID 7628486, PMID 8052639, PMID 7937884, PMID 8626689, PMID 2904146, PMID 2907498, PMID 2563599, PMID 10220143, PMID 12496980, PMID 3658677, PMID 8185632, PMID 1